# histidyltryptophyldiketopiperazine synthetase
KEGG ortholog K23888
Symbol: ROQA
EC: 6.3.2.-

[Reactions catalysed]
- L-Tryptophan + L-Histidine <=> Histidyltryptophyldiketopiperazine (R12436)

[Pathways]
- Staurosporine biosynthesis (map00404)
- Biosynthesis of secondary metabolites (map01110)
